Automatic matches of the figure's words to Homo sapiens gene names (unchecked): CYP7A1, CYP27A1, CYP8B1, CYP7B1

Caption: Primary bile acids are synthesized from cholesterol in the liver, via either the classical pathway, which produces CA, or the alternative pathway, which produces CDCA, or, in mice only, α- or β-MCA.[, ] Bile acids are conjugated with glycine or taurine (predominantly taurine in mice) before being released into the bile.[] In the gut, bile acids are deconjugated and metabolized into secondary bile acids [, , ] (UDCA is considered a secondary bile acid in humans [] but a primary bile acid in mice).[] About 95% of bile acids are reabsorbed from the gut and transported back to the liver via the hepatic portal vein, and the remainder are excreted.[, , ] The hydrophilicity of the common free and conjugated bile salts decreases in the order UDCA > CA > CDCA > DCA) > LCA, and taurine-conjugated > glycine-conjugated > free species.[] ASBT inhibition with volixibat blocks the reabsorption of bile acids and increases their excretion, stimulating the liver to synthesize more bile acids from cholesterol.[–] ASBT: apical sodium-dependent bile acid transporter, CA: cholic acid, CDCA: chenodeoxycholic acid, Cyp: cytochrome P450 family, DCA: deoxycholic acid, G: glycine, HDCA: hyodeoxycholic acid, LCA: lithocholic acid, MCA: muricholic acid, T: taurine, UDCA: ursodeoxycholic acid.
Paper: Apical sodium-dependent bile acid transporter inhibition with volixibat improves metabolic aspects and components of non-alcoholic steatohepatitis in Ldlr-/-.Leiden mice. Kanita Salic, et al. PLoS One. 2019;14(6):e0218459. PMC6590809, Fig 1
Pathway figure: Apical sodium-dependent bile acid transporter inhibition with volixibat improves metabolic aspects and components of non-alcoholic steatohepatitis in Ldlr-/-.Leiden mice
